Cellular FLICE-Like Inhibitory Protein (C-FLIP): A Novel Target for Cancer Therapy
Cellular FLICE-Like Inhibitory Protein (C-FLIP): A Novel Target for Cancer Therapy. Ahmad R. Safa, et al. Curr Cancer Drug Targets. ;8(1):37-46. PMC4524510, F1

The mitochondrial pathway of apoptosis is usually caused by disruption of mitochondrial membrane potential (ΔΨm), release of cytochrome c, activation of caspase-9, and subsequent activation of downstream caspases-2, -3, -6, -7, -8 and -10, which eventually leads to apopto sis. On the other hand, caspase-dependent apoptosis induced by death receptor ligation (e.g., Fas ligand/Fas or TNF-α/TNF- α receptor) can function independently of the mitochondria by caspase-8 activation, which directly activates caspase-3, -6 and -7, or by causing proteolytic cleavage of the pro-apoptotic protein Bid to a truncated form (tBid), which in turn is inserted in the mitochondrial membrane and induces release of cytochrome c. Release of the apoptosis inducing factor (AIF) from mitochondria causes caspase-independent apoptosis.
